SNORD114-6 (Homo sapiens): relations recorded in Comparative Toxicogenomics Database

SNORD114-6 is affected by methylisothiazolinone [PMID 31629900]; valproic acid [PMID 29154799].